Slc12a7 (MGI:MGI:1342283)
GO-CAM causal activity model. Organism: Mus musculus.

Annotated activities:
- PR:000045490 has chloride:monoatomic cation symporter activity [mutant phenotype: PMID 23376777]
- PR:000045490 acts causally upstream of or within chloride transmembrane transport [mutant phenotype: PMID 23376777]
Other statements:
- PR:000045490 (located in plasma membrane) [mutant phenotype: PMID 23376777]
- Slc12a7 (part of protein-containing complex) [sequence orthology: PMID 28246125]